Purinergic Signaling in the Regulation of Gout Flare and Resolution
Purinergic Signaling in the Regulation of Gout Flare and Resolution. Xiaoling Li, et al. Front Immunol. 2021;12:785425. PMC8671294, F1

Mechanisms underlying purinergic signaling pathways in the regulation of gout flares and resolution. A series of purinergic receptor-mediated intracellular signaling events in macrophages are involved in gout flare and resolution, with the regulation of IL-1β levels being a central event. Gout flare: (A) The binding of extracellular MSU to TLR induces intracellular transcription and accumulation of the pro-IL-1β gene through activation of MyD88-NFκB signaling. (B) The uptake of MSU then activates the NLRP3 inflammasome, releasing active caspase-1, which cleaves pro-IL-1β to mature IL-1β. (C) Increased extracellular ATP binds to P2X7 receptors causing Ca2+ influx, which stimulates the NLRP3 inflammasome activation in concert with MSU, leading to massive IL-1β secretion. (D) Extracellular ATP and ADP stimulate the P2Y1-like receptors coupled to Gq, activating the PLC-IP3/DAG-PKC signaling pathway and cAMP-PKA pathway, which promotes the release of IL-1β. The stimulation of P2Y12-like receptors coupled to Gi exerts an inhibitory effect on the AC-cAMP-PKA pathway reducing the IL-1β production. However, inhibition of IL-1β production via other pathways also exists. Gout resolution: (E) In an inflammatory hypoxic environment, the activation of CD39 and CD73 during gout flares results in the progressive degradation of ATP and ADP to adenosine. (F) The resultant adenosine activates P1 receptors, decreasing the secretion of pro-inflammatory cytokine IL-1β, thus, promoting the production of anti-inflammatory cytokines TGF-β1 and IL-10. (G) Under the inflammatory conditions of gout, ATP is degraded, which affects the sustained stimulation of the P2X7R-NLRP3 signaling pathway. This results in a marked reduction of IL-1β secretion by MSU stimulation alone, which is not sufficient to sustain gout, and the condition then tends toward inflammatory remission.

Text mining of the figure suggests these Homo sapiens genes: MYD88, NLRP3, PIR
